3-aminobenzanthrone
Homo sapiens, Comparative Toxicogenomics Database, MeSH C475568

3-aminobenzanthrone results in increased expression of mRNA:
- CXCL8, IL5, TNF (PMID 19879285)

3-aminobenzanthrone results in increased secretion of protein:
- CXCL8 (PMID 19879285)

Interactions in context:
- AKR1C1 protein results in increased chemical synthesis of 3-aminobenzanthrone (PMID 30406992)
- [AKR1C1 protein results in increased reduction of 3-nitrobenzanthrone] which results in increased chemical synthesis of 3-aminobenzanthrone (PMID 30406992)
- AKR1C2 protein results in increased chemical synthesis of 3-aminobenzanthrone (PMID 30406992)
- [AKR1C2 protein results in increased reduction of 3-nitrobenzanthrone] which results in increased chemical synthesis of 3-aminobenzanthrone (PMID 30406992)
- AKR1C3 protein results in increased chemical synthesis of 3-aminobenzanthrone (PMID 30406992)
- [AKR1C3 protein results in increased reduction of 3-nitrobenzanthrone] which results in increased chemical synthesis of 3-aminobenzanthrone (PMID 30406992)
- CYP1A1 protein results in increased oxidation of and results in increased activity of 3-aminobenzanthrone (PMID 15885895)
- CYP1A2 protein results in increased oxidation of and results in increased activity of 3-aminobenzanthrone (PMID 15885895)
- MPO protein affects the metabolism of and results in increased activity of 3-aminobenzanthrone (PMID 15885895)
- NFE2L2 protein affects the abundance of 3-aminobenzanthrone (PMID 31746589)
- [NFE2L2 protein affects the metabolism of 3-nitrobenzanthrone] which affects the abundance of 3-aminobenzanthrone (PMID 31746589)
- NQO1 protein results in increased chemical synthesis of 3-aminobenzanthrone (PMID 30406992)
- [NQO1 protein results in increased reduction of 3-nitrobenzanthrone] which results in increased chemical synthesis of 3-aminobenzanthrone (PMID 30406992)
